One subsystem of STM_v1_0, a genome-scale metabolic model of Salmonella enterica subsp. enterica serovar Typhimurium str. LT2: 1 reaction and 1 gene.

1. DTDP-N-4-acetamido-4,6-dideoxy-D-galactose transferase, EC 2.4.1.325
   DTDP-4-acetamido-4,6-dideoxy-D-galactose + Undecaprenyl-diphospho-N-acetylglucosamine-N-acetylmannosaminuronate → DTDP + H+ + Undecaprenyl-diphospho N-acetylglucosamine-N-acetylmannosaminuronate-N-acetamido-4,6-dideoxy-D-galactose  (cytosol)
   Genes: STM3927
   MetaNetX MNXR95151

Subsystem: lipopolysaccharide biosynthesis